Participants:
- 2-(2-methylsulfanyl)ethylmalate [2-(2-methylthioethyl)malate(2−)]: CHEBI:58816; formula C7H10O5S, charge -2; SMILES CSCCC(O)(CC(=O)[O-])C(=O)[O-]
- 3-(2-methylsulfanyl)ethylmalate [3-(2-methylthioethyl)malate(2−)]: CHEBI:133497; formula C7H10O5S, charge -2; SMILES CSCCC(C(=O)[O-])C(O)C(=O)[O-]
Reaction SMILES (left to right): CSCCC(O)(CC(=O)[O-])C(=O)[O-]>>CSCCC(C(=O)[O-])C(O)C(=O)[O-]
Status: approved, chemically balanced.

Literature: PMID:19597944

These participants make up RHEA:50640: 2-(2-methylsulfanyl)ethylmalate = 3-(2-methylsulfanyl)ethylmalate
Cross-references: MetaCyc RXN-2203; KEGG R08620
Comment: Multi-step reaction: RHEA:50648 and RHEA:50656.
Specific form of: a 2-(omega-methylsulfanyl)alkylmalate = a 3-(omega-methylsulfanyl)alkylmalate (RHEA:50628)
